Menaquinone biosynthesis in Escherichia coli O7:K1 (strain IAI39 / ExPEC)

Class: Quinol/quinone metabolism

Member: o-succinylbenzoate synthase, gene menC (ECIAI39_2409), UniProt B7NNU1, EC 4.2.1.113
  (1R,6R)-6-hydroxy-2-succinyl-cyclohexa-2,4-diene-1-carboxylate = 2-succinylbenzoate + H2O [RHEA:10196]
  Cofactors: a divalent metal cation
  Function: Converts 2-succinyl-6-hydroxy-2,4-cyclohexadiene-1-carboxylate (SHCHC) to 2-succinylbenzoate (OSB).
  Evidence for the pathway: by sequence model
Member: 2-succinyl-5-enolpyruvyl-6-hydroxy-3-cyclohexene-1-carboxylate synthase, gene menD (ECIAI39_2412), UniProt B7NNU4, EC 2.2.1.9
  isochorismate + 2-oxoglutarate + H(+) = 5-enolpyruvoyl-6-hydroxy-2-succinyl-cyclohex-3-ene-1-carboxylate + CO2 [RHEA:25593]
  Cofactors: Mg(2+), Mn(2+), thiamine diphosphate
  Function: Catalyzes the thiamine diphosphate-dependent decarboxylation of 2-oxoglutarate and the subsequent addition of the resulting succinic semialdehyde-thiamine pyrophosphate anion to isochorismate to yield 2-succinyl-5-enolpyruvyl-6-hydroxy-3-cyclohexene-1-carboxylate (SEPHCHC).
  Evidence for the pathway: by sequence model
Member: 2-succinyl-6-hydroxy-2,4-cyclohexadiene-1-carboxylate synthase, gene menH (ECIAI39_2411), UniProt B7NNU3, EC 4.2.99.20
  5-enolpyruvoyl-6-hydroxy-2-succinyl-cyclohex-3-ene-1-carboxylate = (1R,6R)-6-hydroxy-2-succinyl-cyclohexa-2,4-diene-1-carboxylate + pyruvate [RHEA:25597]
  Function: Catalyzes a proton abstraction reaction that results in 2,5-elimination of pyruvate from 2-succinyl-5-enolpyruvyl-6-hydroxy-3-cyclohexene-1-carboxylate (SEPHCHC) and the formation of 2-succinyl-6-hydroxy-2,4-cyclohexadiene-1-carboxylate (SHCHC).
  Evidence for the pathway: by sequence model

Sub-pathway: menaquinol from 1,4-dihydroxy-2-naphthoate
Step 2 of 2: Ubiquinone/menaquinone biosynthesis C-methyltransferase UbiE, gene ubiE (ECIAI39_3162), UniProt B7NV33, EC 2.1.1.163, 2.1.1.201
  a 2-demethylmenaquinol + S-adenosyl-L-methionine = a menaquinol + S-adenosyl-L-homocysteine + H(+) [RHEA:42640]
  a 2-methoxy-6-(all-trans-polyprenyl)benzene-1,4-diol + S-adenosyl-L-methionine = a 5-methoxy-2-methyl-3-(all-trans-polyprenyl)benzene-1,4-diol + S-adenosyl-L-homocysteine + H(+) [RHEA:28286]
  Function: Methyltransferase required for the conversion of demethylmenaquinol (DMKH2) to menaquinol (MKH2) and the conversion of 2-polyprenyl-6-methoxy-1,4-benzoquinol (DDMQH2) to 2-polyprenyl-3-methyl-6-methoxy-1,4-benzoquinol (DMQH2).
  Evidence for the pathway: by sequence model
